Reactions recorded in ECMDB (Escherichia coli K-12 MG1655)

gluconate 6-phosphate + NADP => NADPH + Carbon dioxide + D-Ribulose 5-phosphate (PW_R005702)
2-Keto-L-gluconate + NADPH + Hydrogen ion + 2-Dehydro-D-gluconate => Gluconic acid + NADP (PW_R005689)
Glucose 6-phosphate + Water => D-Glucose + Phosphate (PMID 21988831)
2 DG(16:0/17:0cycw7c/0:0) + Cytidine triphosphate + Hydrogen ion => 2 CDP-DG(16:0/17:0cycw7c) + Pyrophosphate (PW_R005670)
DG(18:1(9Z)/17:0cycw7c/0:0) + Cytidine triphosphate + Hydrogen ion => CDP-DG(18:1(9Z)/17:0cycw7c) + Pyrophosphate (PW_R005675)
DG(14:0/15:0cyclo/0:0) + Cytidine triphosphate + Hydrogen ion => CDP-DG(14:0/15:0cyclo) + Pyrophosphate (PW_R005676)
DG(14:0/16:1(9Z)/0:0) + Cytidine triphosphate + Hydrogen ion => CDP-DG(14:0/16:1(9Z)) + Pyrophosphate (PW_R005677)
DG(14:0/19:0cycv8c/0:0) + Cytidine triphosphate + Hydrogen ion => CDP-DG(14:0/19:0cycv8c) + Pyrophosphate (PW_R005678)
DG(14:0/19:0cycw8c/0:0) + Cytidine triphosphate + Hydrogen ion => CDP-DG(14:0/19:0cycw8c) + Pyrophosphate (PW_R005679)
DG(15:0cyclo/14:0/0:0) + Cytidine triphosphate + Hydrogen ion => CDP-DG(15:0cyclo/14:0) + Pyrophosphate (PW_R005680)
DG(15:0cyclo/15:0cyclo/0:0) + Cytidine triphosphate + Hydrogen ion => CDP-DG(15:0cyclo/15:0cyclo) + Pyrophosphate (PW_R005681)
2 DG(15:0cyclo/16:0/0:0) + Cytidine triphosphate + Hydrogen ion => 2 CDP-DG(15:0cyclo/16:0) + Pyrophosphate (PW_R005682)
DG(15:0cyclo/17:0cycw7c/0:0) + Cytidine triphosphate + Hydrogen ion => CDP-DG(15:0cyclo/17:0cycw7c) + Pyrophosphate (PW_R005683)
Adenosine triphosphate + Hydrogen ion + MoaD Protein with carboxylate => MoaD Protein with bound AMP + Pyrophosphate (PMID 21988831)
DG(15:0cyclo/19:0cycv8c/0:0) + Cytidine triphosphate + Hydrogen ion => CDP-DG(15:0cyclo/19:0cycv8c) + Pyrophosphate (PW_R005684)
2 DG(16:0/14:0/0:0) + Cytidine triphosphate + Hydrogen ion => 2 CDP-DG(16:0/14:0) + Pyrophosphate (PW_R005685)
DG(16:0/15:0cyclo/0:0) + Cytidine triphosphate + Hydrogen ion => CDP-DG(16:0/15:0cyclo) + Pyrophosphate (PW_R005686)
2 DG(16:0/16:1(9Z)/0:0) + Cytidine triphosphate + Hydrogen ion => 2 CDP-DG(16:0/16:1(9Z)) + Pyrophosphate (PW_R005688)
2 DG(16:0/18:1(9Z)/0:0) + Cytidine triphosphate + Hydrogen ion => 2 CDP-DG(16:0/18:1(9Z)) + Pyrophosphate (PW_R005690)
DG(16:0/19:0cycv8c/0:0) + Cytidine triphosphate + Hydrogen ion => CDP-DG(16:0/19:0cycv8c) + Pyrophosphate (PW_R005691)
DG(16:0/19:0cycw8c/0:0) + Cytidine triphosphate + Hydrogen ion => CDP-DG(16:0/19:0cycw8c) + Pyrophosphate (PW_R005692)
2 DG(16:1(9Z)/14:0/0:0) + Cytidine triphosphate + Hydrogen ion => 2 CDP-DG(16:1(9Z)/14:0) + Pyrophosphate (PW_R005693)
2 DG(16:1(9Z)/16:0/0:0) + Cytidine triphosphate + Hydrogen ion => 2 CDP-DG(16:1(9Z)/16:0) + Pyrophosphate (PW_R005695)
2 1,2-Diacyl-sn-glycerol (dihexadec-9-enoyl, n-C16:1) + Cytidine triphosphate + Hydrogen ion => 2 CDP-1,2-dihexadec-9-enoylglycerol + Pyrophosphate (PW_R005696)
Guanine + Phosphoribosyl pyrophosphate => Guanosine monophosphate + Pyrophosphate (R01229; PMID 21988831)
Molybdopterin + Adenylated molybdopterin => Adenosine monophosphate + bis-molybdenum cofactor + Copper (PMID 21988831)
DG(16:1(9Z)/19:0cycv8c/0:0) + Cytidine triphosphate + Hydrogen ion => CDP-DG(16:1(9Z)/19:0cycv8c) + Pyrophosphate (PW_R005697)
DG(16:1(9Z)/19:0cycw8c/0:0) + Cytidine triphosphate + Hydrogen ion => CDP-DG(16:1(9Z)/19:0cycw8c) + Pyrophosphate (PW_R005698)
DG(17:0cycw7c/14:0/0:0) + Cytidine triphosphate + Hydrogen ion => CDP-DG(17:0cycw7c/14:0) + Pyrophosphate (PW_R005699)
DG(17:0cycw7c/15:0cyclo/0:0) + Cytidine triphosphate + Hydrogen ion => CDP-DG(17:0cycw7c/15:0cyclo) + Pyrophosphate (PW_R005701)
DG(17:0cycw7c/16:0/0:0) + Cytidine triphosphate + Hydrogen ion => CDP-DG(17:0cycw7c/16:0) + Pyrophosphate (PW_R005703)
DG(18:1(11Z)/0:0/18:0) + Cytidine triphosphate + Hydrogen ion => CDP-DG(18:1(11Z)/18:0) + Pyrophosphate (PW_R005704)
DG(18:1(11Z)/0:0/18:1(9Z)) + Cytidine triphosphate + Hydrogen ion => CDP-DG(18:1(11Z)/18:1(9Z)) + Pyrophosphate (PW_R005705)
DG(18:1(9Z)/15:0cyclo/0:0) + Cytidine triphosphate + Hydrogen ion => CDP-DG(18:1(9Z)/15:0cyclo) + Pyrophosphate (PW_R005706)
PS(18:1(9Z)/17:0cycw7c) + Hydrogen ion => PE(18:1(9Z)/17:0cycw7c) + Carbon dioxide (PW_R005673)
2 CDP-DG(16:0/16:0) + Glycerol 3-phosphate => 2 PGP(16:0/16:0) + Cytidine monophosphate + Hydrogen ion (PW_R005665)
Adenylated molybdopterin + tungsten binding cofactor => Adenosine monophosphate + tungsten bispterin cofactor + Copper (PMID 21988831)
2 CDP-DG(18:1(9Z)/18:1(9Z)) + Glycerol 3-phosphate => 2 PGP(18:1(9Z)/18:1(9Z)) + Cytidine monophosphate + Hydrogen ion (PW_R005707)
2 PGP(16:0/16:0) + Water => 2 PG(16:0/16:0) + Phosphate (PW_R005666)
2 PGP(16:0/17:0cycw7c) + Water => 2 PG(16:0/17:0cycw7c) + Phosphate (PW_R005669)
PG(16:0/14:0) + PE(18:1(9Z)/16:0) => Ethanolamine + CL(18:1(9Z)/16:0/16:0/14:0) (PW_R005668)
PG(16:0/17:0cycw7c) + PE(18:1(9Z)/16:0) => Ethanolamine + CL(18:1(9Z)/16:0/16:0/17:0cycw7c) (PW_R005671)
PE(18:1(9Z)/16:0) + PG(16:1(9Z)/18:1(9Z)) => Ethanolamine + CL(18:1(9Z)/16:0/16:1(9Z)/18:1(9Z)) (PW_R005672)
PE(18:1(9Z)/17:0cycw7c) + PG(18:1(9Z)/16:1(9Z)) => Ethanolamine + CL(18:1(9Z)/16:1(9Z)/18:1(9Z)/17:0cycw7c) (PW_R005674)
2 PG(16:0/16:0) => Glycerol + CL(16:0/16:0/16:0/16:0) (PW_R005667)
5-Keto-D-gluconate + Hydrogen ion + NADPH => NADP + Gluconic acid (PW_R005687)
Gluconic acid + Adenosine triphosphate => ADP + Hydrogen ion + gluconate 6-phosphate (PW_R005694)
2 Hydrogen ion + Molybdate + Adenylated molybdopterin => Adenosine monophosphate + Copper + Water + Molybdopterin (PMID 21988831)
gluconate 6-phosphate => Water + 2-Keto-3-deoxy-6-phosphogluconic acid (PW_R005700)
DG(18:1(9Z)/19:0cycw8c/0:0) + Cytidine triphosphate + Hydrogen ion => CDP-DG(18:1(9Z)/19:0cycw8c) + Pyrophosphate (PW_R005708)
2 DG(15:0cyclo/16:1(9Z)/0:0) + Cytidine triphosphate + Hydrogen ion => 2 CDP-DG(15:0cyclo/16:0) + Pyrophosphate (PW_R005709)
2 DG(15:0cyclo/18:1(9Z)/0:0) + Cytidine triphosphate + Hydrogen ion => 2 CDP-DG(18:1(9Z)/18:1(9Z)) + Pyrophosphate (PW_R005710)
DG(16:1(9Z)/19:0/0:0) + Cytidine triphosphate + Hydrogen ion => CDP-DG(16:1(9Z)/19:0) + Pyrophosphate (PW_R005711)
2 PGP(14:0(3-OH)/14:0) + Water => 2 PG(14:0(3-OH)/14:0) + Phosphate (PW_R005712)
2 PGP(10:0(3-OH)/10:0(3-OH)) + Water => 2 PG(10:0(3-OH)/10:0(3-OH)) + Phosphate (PW_R005713)
2 PGP(10:0(3-OH)/14:0) + Water => 2 PG(10:0(3-OH)/14:0) + Phosphate (PW_R005714)
PS(17:0cycw7c/14:0) + Hydrogen ion => PE(17:0cycw7c/14:0) + Carbon dioxide (PW_R005715)
2 PGP(10:0(3-OH)/14:0(3-OH)) + Water => 2 PG(10:0(3-OH)/14:0(3-OH)) + Phosphate (PW_R005716)
2 Hydrogen ion + Adenylated molybdopterin + Tungstate => Adenosine monophosphate + Copper + Water + tungsten binding cofactor (PMID 21988831)
2 PGP(10:0/14:0(3-OH)) + Water => 2 PG(10:0/14:0(3-OH)) + Phosphate (PW_R005717)